Organism: Pongo abelii (Sumatran orangutan) (Pongo pygmaeus abelii)

Member: Very long chain fatty acid elongase 5, gene ELOVL5, UniProt Q5RFL5, EC 2.3.1.199
  a very-long-chain acyl-CoA + malonyl-CoA + H(+) => a very-long-chain 3-oxoacyl-CoA + CO2 + CoA [RHEA:32727]
  (6Z,9Z,12Z)-octadecatrienoyl-CoA + malonyl-CoA + H(+) => 3-oxo-(8Z,11Z,14Z)-eicosatrienoyl-CoA + CO2 + CoA [RHEA:35379]
  (9Z,12Z,15Z)-octadecatrienoyl-CoA + malonyl-CoA + H(+) => (11Z,14Z,17Z)-3-oxoeicosatrienoyl-CoA + CO2 + CoA [RHEA:36523]
  (9Z)-hexadecenoyl-CoA + malonyl-CoA + H(+) => 3-oxo-(11Z)-octadecenoyl-CoA + CO2 + CoA [RHEA:39675]
  (9Z)-octadecenoyl-CoA + malonyl-CoA + H(+) => 3-oxo-(11Z)-eicosenoyl-CoA + CO2 + CoA [RHEA:36511]
  (11Z)-octadecenoyl-CoA + malonyl-CoA + H(+) => 3-oxo-(13Z)-eicosenoyl-CoA + CO2 + CoA [RHEA:39679]
  (9Z,12Z)-octadecadienoyl-CoA + malonyl-CoA + H(+) => (11Z,14Z)-3-oxoicosa-11,14-dienoyl-CoA + CO2 + CoA [RHEA:36503]
  (6Z,9Z,12Z,15Z)-octadecatetraenoyl-CoA + malonyl-CoA + H(+) => 3-oxo-(8Z,11Z,14Z,17Z)-eicosatetraenoyl-CoA + CO2 + CoA [RHEA:35391]
  (5Z,8Z,11Z,14Z)-eicosatetraenoyl-CoA + malonyl-CoA + H(+) => (7Z,10Z,13Z,16Z)-3-oxodocosatetraenoyl-CoA + CO2 + CoA [RHEA:36475]
  (5Z,8Z,11Z,14Z,17Z)-eicosapentaenoyl-CoA + malonyl-CoA + H(+) => 3-oxo-(7Z,10Z,13Z,16Z,19Z)-docosapentaenoyl-CoA + CO2 + CoA [RHEA:36483]
  Location: Endoplasmic reticulum membrane; Multi-pass membrane protein. Cell projection, dendrite
  Function: Catalyzes the first and rate-limiting reaction of the four reactions that constitute the long-chain fatty acids elongation cycle. This endoplasmic reticulum-bound enzymatic process allows the addition of 2 carbons to the chain of long- and very long-chain fatty acids (VLCFAs) per cycle. Condensing enzyme that acts specifically toward polyunsaturated acyl-CoA with the higher activity toward C18:3(n-6) acyl-CoA. May participate in the production of monounsaturated and of polyunsaturated VLCFAs of different chain lengths that are involved in multiple biological processes as precursors of membrane lipids and lipid mediators (By similarity). In conditions where the essential linoleic and alpha linoleic fatty acids are lacking it is also involved in the synthesis of Mead acid from oleic acid (By similarity).
  Evidence for the pathway: by sequence model
Member: Acyl-CoA 6-desaturase, gene FADS2, UniProt Q5REA7, EC 1.14.19.3
  (9Z,12Z)-octadecadienoyl-CoA + 2 Fe(II)-[cytochrome b5] + O2 + 2 H(+) => (6Z,9Z,12Z)-octadecatrienoyl-CoA + 2 Fe(III)-[cytochrome b5] + 2 H2O [RHEA:47140]
  (9Z,12Z,15Z)-octadecatrienoyl-CoA + 2 Fe(II)-[cytochrome b5] + O2 + 2 H(+) => (6Z,9Z,12Z,15Z)-octadecatetraenoyl-CoA + 2 Fe(III)-[cytochrome b5] + 2 H2O [RHEA:47144]
  (9Z,12Z,15Z,18Z,21Z)-tetracosapentaenoyl-CoA + 2 Fe(II)-[cytochrome b5] + O2 + 2 H(+) => (6Z,9Z,12Z,15Z,18Z,21Z)-tetracosahexaenoyl-CoA + 2 Fe(III)-[cytochrome b5] + 2 H2O [RHEA:36999]
  (11E)-octadecenoyl-CoA + 2 Fe(II)-[cytochrome b5] + O2 + 2 H(+) => (6Z,11E)-octadecadienoyl-CoA + 2 Fe(III)-[cytochrome b5] + 2 H2O [RHEA:46064]
  (11Z,14Z)-eicosadienoyl-CoA + 2 Fe(II)-[cytochrome b5] + O2 + 2 H(+) => (8Z,11Z,14Z)-eicosatrienoyl-CoA + 2 Fe(III)-[cytochrome b5] + 2 H2O [RHEA:39567]
  (11Z,14Z,17Z)-eicosatrienoyl-CoA + 2 Fe(II)-[cytochrome b5] + O2 + 2 H(+) => (8Z,11Z,14Z,17Z)-eicosatetraenoyl-CoA + 2 Fe(III)-[cytochrome b5] + 2 H2O [RHEA:39571]
  Location: Endoplasmic reticulum membrane; Multi-pass membrane protein
  Function: Involved in the biosynthesis of highly unsaturated fatty acids (HUFA) from the essential polyunsaturated fatty acids (PUFA) linoleic acid (LA) (18:2n-6) and alpha-linolenic acid (ALA) (18:3n-3) precursors, acting as a fatty acyl-coenzyme A (CoA) desaturase that introduces a cis double bond at carbon 6 of the fatty acyl chain. Catalyzes the first and rate limiting step in this pathway which is the desaturation of LA (18:2n-6) and ALA (18:3n-3) into gamma-linoleate (GLA) (18:3n-6) and stearidonate (18:4n-3), respectively (By similarity). Subsequently, in the biosynthetic pathway of HUFA n-3 series, it desaturates tetracosapentaenoate (24:5n-3) to tetracosahexaenoate (24:6n-3), which is then converted to docosahexaenoate (DHA)(22:6n-3), an important lipid for nervous system function (By similarity). It can also desaturate (11E)-octadecenoate (trans-vaccenoate) at carbon 6 generating (6Z,11E)-octadecadienoate (By similarity). In addition to Delta-6 activity, this enzyme exhibits Delta-8 activity with slight biases toward n-3 fatty acyl-CoA substrates (By similarity).
  Evidence for the pathway: by similarity

Pathway: polyunsaturated fatty acid biosynthesis (lipid metabolism) in Pongo abelii (Sumatran orangutan) (Pongo pygmaeus abelii).
